Regulon: cseB regulon
Species: Streptomyces coelicolor A3(2)
Database: Abasy Atlas
Regulator gene: SCO3358

Activated targets (2):
- sigE (SCO3356), ECF sigma factor: weak evidence
- hrdD (SCO3202), RNA polymerase principal sigma factor: weak evidence

Targets with no stated sign (3):
- cseA (SCO3357), hypothetical protein: weak evidence
- cseC (SCO3359), sensory histidine kinase contains hydrophobic membrane spanning regions: weak evidence
- cseB (SCO3358), two-component system response regulator: weak evidence
